Reaction: NAD+ + 2-Dehydro-3-deoxy-L-fuconate <-> NADH + H+ + 2 L-Lactate (SABIO-RK)

Sus scrofa: With NAD(+) or NADP(+) as acceptor (EC 1.1.1). Source: L-Fucose metabolism in mammals. The conversion of L-fucose to two moles of L-lactate, of L-galactose to L-lactate and glycerate, and of D-arabinose to L-lactate and glycollate (PMID 457669).
  - 2-Dehydro-3-deoxy-L-fuconate + NAD+ => L-Lactate + H+ + NADH; tissue liver; rate law Michaelis-Menten; pH 9, 37 °C; Vmax 5.556e-07 to 2.778e-06 M s^-1, concentration(NAD+) 0.0015 M, concentration(2-Dehydro-3-deoxy-L-fuconate) 0 to 0.001 M, Km(2-Dehydro-3-deoxy-L-fuconate) 0.0002 M
  - NAD+ + 2-Dehydro-3-deoxy-L-fuconate => NADH + H+ + L-Lactate; tissue liver; rate law Michaelis-Menten; pH 9, 37 °C; Vmax 5.556e-07 to 2.778e-06 M s^-1, concentration(NAD+) 0 to 0.003 M, concentration(2-Dehydro-3-deoxy-L-fuconate) 0.0005 to 0.001 M, Km(NAD+) 0.0003 M